fexaramine
Homo sapiens, Comparative Toxicogenomics Database, MeSH C474615

Fexaramine results in increased activity of protein:
- NR1H4 (PMID 17567710)
